Viridiplantae: enzymatic reactions outside pathways, EC 5.4

Source: PlantCyc

Reactions:
- UDP-β-L-arabinofuranose <=> UDP-β-L-arabinopyranose (EC 5.4.99.30; RXN-11552)
   enzyme: UDP-L-arabinose mutase [Arabidopsis thaliana], encoded by RGP2 (AT5G15650); located in cytosol, Golgi apparatus; evidence: PMID 21478444, 17071651. Note: RGP2 is a UDP-arabinose mutase that catalyzes the interconversion between the pyranose and furanose forms of UDP-L-arabinose, based on in vitro assays using tagged recombinant enzyme. In addition, rgp2-2 mutants that lack RGP2 transcripts also lack UDP-arabinose mutase activity. Recombinant RGP2 has much lower activity against UDP-β-L-arabinopyranose than against UDP-β-L-arabinofuranose. In addition, RGP2 does not accept UDP-Gal, UDP-Xyl, UDP-Glc, UDP-Man, or GDP-Fuc as substrates. Fluorescently tagged versions of RGP2 are found in the cytosol and associated with Golgi vesicles when expressed in Arabidopsis plants. This protein may be part of a complex and it can be shown to associate with at least three of the four other related members of the RGP family (RGP1, RGP4, and RGP5) from Arabidopsis. The subunit composition of RGP complexes in planta has not yet been determined. Interestingly, RGP2 appears to contribute to the process of male gametophyte development because rgp1/rgp2 double mutants have arrested pollen mitosis.
   enzyme: UDP-arabinopyranose mutase [Oryza sativa], encoded by UAM1; evidence: PMID 17182701, 20057139. Note: The UAM1 gene of Oryza sativa encodes one of three UDP-arabinopyranose mutase enzymes in that plant. The gene was cloned and expressed in Spodoptera frugiperda Sf9 insect cells and purified to homogeneity. The mutase activity of the recombinant protein was determined using UDP-L-arabinofuranose or UDP-L-arabinopyranose as substrates. The ratio of the pyranose to furanose forms reached a plateau at 93:7 from both pyranose- and furanose-forming directions. Native rice mutase is believed to exist as a complex composed of several different UAM monomers. A combination of all three forms resulted in about 2-fold increase in activity, suggesting that UAM isozymes work synergistically to increase activity.
   enzyme: UDP-L-arabinose mutase [Arabidopsis thaliana], encoded by RGP3 (AT3G08900); located in cytosol, Golgi apparatus; evidence: PMID 21478444. Note: RGP3 is a UDP-arabinose mutase that catalyzes the formation of the pyranose form of UDP-L-arabinose from the furanose form, based on in vitro assays using tagged recombinant enzyme. Recombinant RGP3 has much lower activity against UDP-β-L-arabinopyranose than against UDP-β-L-arabinofuranose. In addition, RGP3 does not accept UDP-Gal, UDP-Xyl, UDP-Glc, UDP-Man, or GDP-Fuc as substrates. Fluorescently tagged versions of RGP3 are found in the cytosol and associated with Golgi vesicles when expressed in tobacco. This protein may be part of a complex and it can be shown to associate with RGP1 from Arabidopsis, but the precise nature and subunit composition of RGP complexes in planta has not yet been determined.
   enzyme: UDP-β-L-arabinose mutase [Arabidopsis thaliana], encoded by RGP1 (AT3G02230); located in cytosol, Golgi apparatus; evidence: PMID 21478444, 17071651. Note: RGP1 is a UDP-arabinose mutase that catalyzes the interconversion between the pyranose and furanose forms of UDP-L-arabinose, based on in vitro assays using tagged recombinant enzyme. In addition, rgp1-1 mutants that lack RGP1 transcripts also lack UDP-arabinose mutase activity. Recombinant RGP1 has much lower activity against UDP-β-L-arabinopyranose than against UDP-β-L-arabinofuranose. In addition, RGP1 does not accept UDP-Gal, UDP-Xyl, UDP-Glc, UDP-Man, or GDP-Fuc as substrates. Fluorescently tagged versions of RGP1 are found in the cytosol and associated with Golgi vesicles when expressed in Arabidopsis plants. This protein may be part of a complex and it can be shown to associate with the four other related members of the RGP family (RGP2, RGP3, RGP4, and RGP5) from Arabidopsis. These different complexes all were active against UDP-β-L-arabinofuranose, but the subunit composition of RGP complexes in planta has not been determined. Interestingly, RGP1 appears to contribute to the process of male gametophyte development because rgp1/rgp2 double mutants have arrested pollen mitosis.
- (3S)-2,3-epoxy-2,3-dihydrosqualene => glutinol (EC 5.4.99.49; RXN-12099)
   enzyme: glutinol synthase [Kalanchoe daigremontiana], encoded by GLS; evidence: PMID 20610397. Note: GLS (glutinol synthase) is a member of a multigene family of oxidosqualene cyclases in Kalanchoe daigremontiana. When expressed in yeast, its primary product is glutinol (67%), but it also produces appreciable levels of friedelin (14%), β-amyrin (11%), and taraxerol (8 %). This enzyme is likely to be active in producing the triterpenes found in the waxy cuticle of Kalanchoe daigremontiana leaves. Notably GLS transcripts are expressed at high levels in the abaxial and adaxial epidermal cells of the leaves, but are undetectable in the inner tissue of the leaves.
- (3S)-2,3-epoxy-2,3-dihydrosqualene => friedelin (EC 5.4.99.50; RXN-12101)
   enzyme: friedelin synthase [Kalanchoe daigremontiana], encoded by FRS; evidence: PMID 20610397. Note: FRS (friedelin synthase) is a member of a multigene family of oxidosqualene cyclases in Kalanchoe daigremontiana. When expressed in yeast, its primary product is friedelin (72%), but it also produces appreciable levels of β-amyrin (18%), and taraxerol (10%). The friedelin synthase activity of this enzyme is of interest in part because friedelin is the pentacyclic triterpenoid whose formation involves the maximum possible number of rearrangement steps (up to ten). This enzyme is likely to be active in producing the triterpenes found in the waxy cuticle of Kalanchoe daigremontiana leaves. Notably FRS transcripts are expressed at high levels in the abaxial and adaxial epidermal cells of the leaves, but are undetectable in the inner tissue of the leaves.
   enzyme: friedelin synthase [Kalanchoe daigremontiana], encoded by GLS; evidence: PMID 20610397. Note: GLS (glutinol synthase) is a member of a multigene family of oxidosqualene cyclases in Kalanchoe daigremontiana. When expressed in yeast, its primary product is glutinol (67%), but it also produces appreciable levels of friedelin (14%), β-amyrin (11%), and taraxerol (8 %). This enzyme is likely to be active in producing the triterpenes found in the waxy cuticle of Kalanchoe daigremontiana leaves. Notably GLS transcripts are expressed at high levels in the abaxial and adaxial epidermal cells of the leaves, but are undetectable in the inner tissue of the leaves.
- α-lactose <=> allolactose (EC 5.4.1; RXN0-5363)
   enzyme: beta-galactosidase [Arabidopsis thaliana], encoded by AT5G63800
- (3S)-2,3-epoxy-2,3-dihydrosqualene => δ-amyrin (EC 5.4.99.55; RXN-12847)
   enzyme: δ-amyrin synthase [Solanum lycopersicum], encoded by TTS2; evidence: PMID 21059824. Note: Tomatoes accumulate δ-amyrin in their fruit cuticular wax. TTS2 is a member of the oxidosqualene cyclase family of enzymes that produces this triterpene as well as several other triterpenes in smaller amounts. When expressed in yeast, it produces 48% δ-amyrin, 13% β-amyrin, 18% α-amyrin, and 3% to 7% each of multiflorenol, taraxasterol, and Ψ-taraxasterol, plus one unidentified triterpene alcohol isomer. Overexpression of TTS2 in tomato similarly supports its role in δ-, β-, and α-amyrin biosynthesis. TTS2 transcripts are expressed in the epidermis of the tomato fruit consistent with its proposed in vivo function.
